Compound: 2,4-Diacetamido-2,4,6-trideoxy-beta-L-gulose
KEGG compound C22254

## Properties
Formula: C10H18N2O5
Exact mass: 246.1216
Mol weight: 246.26

## Reactions
UDP-2,4-diacetamido-2,4,6-trideoxy-beta-L-gulose + H2O <=> 2,4-Diacetamido-2,4,6-trideoxy-beta-L-gulose + UDP (R12564, EC 3.6.1.-)
2,4-Diacetamido-2,4,6-trideoxy-beta-L-gulose + Phosphoenolpyruvate + H2O <=> 5,7-Diacetamido-3,5,7,9-tetradeoxy-L-glycero-D-galacto-non-2-ulosonic acid + Orthophosphate (R12565, EC 2.5.1.-)

## Pathways
O-Antigen nucleotide sugar biosynthesis (map00541)
Metabolic pathways (map01100)
Biosynthesis of nucleotide sugars (map01250)

## Modules
CMP-8eLeg5Ac7Ac biosynthesis, UDP-GlcNAc => CMP-8eLeg5Ac7Ac (M01008)
